3-hydroxy-C24-CoA (cpd16774) in ModelSEED biochemistry

Formed in:
- NADPH + H+ + 3-keto-C24-CoA <=> NADP + 3-hydroxy-C24-CoA (rxn13004)
Consumed in:
- 3-hydroxy-C24-CoA <=> H2O + trans-2-C24-CoA (rxn13168)